Reaction catalysed:
- an [alpha-factor](in) + ATP + H2O = an [alpha-factor](out) + ADP + phosphate + H(+)
Rhea reactions: an [alpha-factor](in) + ATP + H2O = an [alpha-factor](out) + ADP + phosphate + H(+) (RHEA:10848)

Swiss-Prot proteins (2 in 2 organisms):
- Candida albicans (strain WO-1) (Yeast): HST6 (P53706)
- Saccharomyces cerevisiae (strain ATCC 204508 / S288c) (Baker's yeast): STE6 (P12866)

This is EC 7.4.2.7, ABC-type alpha-factor-pheromone transporter.
Other names: alpha-factor-pheromone transporting ATPase; alpha-factor-transporting ATPase
Class: Translocases (EC 7.-.-.-) > Catalysing the translocation amino acids and peptides (EC 7.4.-.-) > Linked to the hydrolysis of a nucleoside triphosphate (EC 7.4.2.-)
Comments:
- An ATP-binding cassette (ABC) type transporter, characterized by the presence of two similar ATP-binding domains/proteins and two integral membrane domains/proteins.
- Does not undergo phosphorylation during the transport process.
- A yeast enzyme that exports the alpha-factor sex pheromone.
- Formerly EC 3.6.3.48.
